Organism: Bos taurus
Type: enzyme
General function: Involved in zinc ion binding

Associated metabolites:
Zinc

Protein: ZSWIM1 protein (gene ZSWIM1, UniProt A6QNK2, BMDBP02366)